Relations of Homo sapiens LINC01970 in Comparative Toxicogenomics Database, through Pathway Commons

LINC01970 is affected by S-(1,2-dichlorovinyl)-L-cysteine [PMID 35811015]; formaldehyde [PMID 27905399].